Organism: Mus musculus
Source: CORUM 5.0

Subunits:
Lamtor2
Lamtor3
Mapk1
Mapk3

Complex: Lamtor2-Lamtor3-Mapk1-Mapk3 complex